A KEGG ortholog group

Functional classification:
  KEGG Orthology (KO) > Brite Hierarchies > Protein families: genetic information processing > Ubiquitin system
  KEGG Orthology (KO) > Brite Hierarchies > Protein families: signaling and cellular processes > GTP-binding proteins
  Enzymes > 2. Transferases > 2.3  Acyltransferases > 2.3.2  Aminoacyltransferases > 2.3.2.27  RING-type E3 ubiquitin transferase
  Ubiquitin system > Ubiquitin ligases (E3) > Single Ring-finger type E3 > TRIM/RBCC proteins
  GTP-binding proteins > Small (monomeric) G-proteins > Arf/Sar Family > Others

Name of this ortholog: tripartite motif-containing protein 23
KEGG ortholog K07963
Symbol: TRIM23, ARFD1
EC: 2.3.2.27

Genes in model organisms:
  Homo sapiens (human): TRIM23
  Mus musculus (house mouse): Trim23
  Caenorhabditis elegans (nematode): arc-1
  Rattus norvegicus (rat): Trim23
  Danio rerio (zebrafish): trim23

References:
  Vichi A et al. E3 ubiquitin ligase activity of the trifunctional ARD1 (ADP-ribosylation factor domain protein 1). Proc Natl Acad Sci U S A 102:1945-50 (2005) doi:10.1073/pnas.0409800102
